Pathway figure: Prolyl-hydroxylase 3: evolving roles for an ancient signaling protein.
Paper: Prolyl-hydroxylase 3: evolving roles for an ancient signaling protein. Trenton L Place, et al. Hypoxia (Auckl). 2013;1:13-27. PMC3963164, Figure 6
Text mining of the figure suggests these Homo sapiens genes: HIF3A, ARNT, HIF1A, EGLN2, ARNT2, EPAS1, EGLN3, EGLN1

Caption: HIF pathway regulation by the PHD enzymes.Notes: HIF-1 can be a substrate for any of the three PHD proteins; however, PHD3, which is the most inducible PHD under hypoxic conditions, has broader substrate specificity and can hydroxylate a number of non-HIF-1α targets.Abbreviations: PHD, prolyl-4-hydroxylase; HIF, hypoxia-inducible transcription factor; OH, hydroxyl group; gDNA, genomic deoxyribonucleic acid; HRE, hypoxia response elements; Neg, negative.
